A lipid-related gene of Rattus norvegicus (LIPID MAPS Proteome Database).

Similarity: Contains 1 C2 domain
KEGG pathways: alpha-Linolenic acid metabolism; Arachidonic acid metabolism; Ether lipid metabolism; Fc epsilon RI signaling pathway; Glutamatergic synapse; Glycerophospholipid metabolism; GnRH signaling pathway; Inflammatory mediator regulation of TRP channels; Linoleic acid metabolism; Long-term depression; MAPK signaling pathway; Metabolic pathways; Ovarian steroidogenesis; Oxytocin signaling pathway; Platelet activation; Ras signaling pathway; Serotonergic synapse; Vascular smooth muscle contraction; VEGF signaling pathway
Reactome pathways: Acyl chain remodelling of PC; Acyl chain remodelling of PE; Acyl chain remodelling of PG; Acyl chain remodelling of PS; Glycerophospholipid biosynthesis; Hydrolysis of LPC; IRE1alpha activates chaperones; Metabolism; Metabolism of lipids and lipoproteins; Metabolism of proteins; Phospholipid metabolism; Synthesis of PA; Unfolded Protein Response (UPR); XBP1(S) activates chaperone genes
GO function: phospholipase activity (IEA)
GO process: phospholipid catabolic process (IEA)
Domains: Acyl transferase/acyl hydrolase/lysophospholipase; C2 domain; Lysophospholipase, catalytic domain

Name of this entry: Pla2g4b, phospholipase A2, group IVB (cytosolic) (Rattus norvegicus).